Pontocerebellar hypoplasia
KEGG disease H00897
Category: Congenital malformation

Pontocerebellar hypoplasia (PCH) is a group of inherited progressive neurodegenerative disorders with prenatal onset. Up to now ten different subtypes have been reported. All subtypes share common characteristics, including hypoplasia/atrophy of cerebellum and pons, progressive microcephaly, and variable cerebral involvement. Mutations in three tRNA splicing endonuclease subunit genes were found to be responsible for PCH2, PCH4 and PCH5. Mutations in the nuclear encoded mitochondrial arginyl- tRNA synthetase gene underlie PCH6. PCH1 is caused by homozygous mutation in the VRK1 gene.

[Genes]
* (PCH1A) VRK1 (VRK serine/threonine kinase 1)
* (PCH1B) EXOSC3 (exosome component 3)
* (PCH1C) EXOSC8 (exosome component 8)
* (PCH1D) EXOSC9 (exosome component 9)
* (PCH1E) SLC25A46 (solute carrier family 25 member 46)
* (PCH1F) EXOSC1 (exosome component 1)
* (PCH2A/4/5) TSEN54 (tRNA splicing endonuclease subunit 54)
* (PCH2B) TSEN2 (tRNA splicing endonuclease subunit 2)
* (PCH2C) TSEN34 (tRNA splicing endonuclease subunit 34)
* (PCH2D) SEPSECS (Sep (O-phosphoserine) tRNA:Sec (selenocysteine) tRNA synthase)
* (PCH2E) VPS53 (VPS53 subunit of GARP complex)
* (PCH2F) TSEN15 (tRNA splicing endonuclease subunit 15)
* (PCH3) PCLO (piccolo presynaptic cytomatrix protein)
* (PCH6) RARS2 (arginyl-tRNA synthetase 2, mitochondrial)
* (PCH7) TOE1 (target of EGR1, exonuclease)
* (PCH8) CHMP1A (charged multivesicular body protein 1A)
* (PCH9) AMPD2 (adenosine monophosphate deaminase 2)
* (PCH10) CLP1 (cleavage factor polyribonucleotide kinase subunit 1)
* (PCH11) TBC1D23 (TBC1 domain family member 23)
* (PCH12) COASY (Coenzyme A synthase)
* (PCH13) VPS51 (VPS51 subunit of GARP complex)
* (PCH14) PPIL1 (peptidylprolyl isomerase like 1)
* (PCH15) CDC40 (cell division cycle 40)
* (PCH16) MINPP1 (multiple inositol-polyphosphate phosphatase 1)
* (PCH17) PRDM13 (PR/SET domain 13)

[Pathways]
* RNA degradation (hsa03018)
* Aminoacyl-tRNA biosynthesis (hsa00970)
* Spliceosome (hsa03040)

[Networks]
* Cytoskeleton in neurons (nt06541)

[Classification]
* Human diseases in ICD-11 classification > 20 Developmental anomalies > Multiple developmental anomalies or syndromes > LD20  Syndromes with central nervous system anomalies as a major feature
* Pathway-based classification of diseases > Cellular process > nt06541  Cytoskeleton in neurons

[Cross-references]
* ICD-11: LD20.01
* MeSH: C580383
* OMIM: 607596 614678 616081 618065 619303 619304 277470 612389 612390 613811 615851 617026 608027 225753 610204 611523 614969 614961 615809 615803 617695 618266 618606 619301 619302 619527 619909

[References]
* Namavar Y et al. Classification, diagnosis and potential mechanisms in pontocerebellar hypoplasia. Orphanet J Rare Dis 6:50 (2011) doi:10.1186/1750-1172-6-50
* Renbaum P et al. Spinal muscular atrophy with pontocerebellar hypoplasia is caused by a mutation in the VRK1 gene. Am J Hum Genet 85:281-9 (2009) PMID:19646678 [PCH1A]
* Biancheri R et al. EXOSC3 mutations in isolated cerebellar hypoplasia and spinal anterior horn involvement. J Neurol 260:1866-70 (2013) PMID:23564332 [PCH1B]
* Boczonadi V et al. EXOSC8 mutations alter mRNA metabolism and cause hypomyelination with spinal muscular atrophy and cerebellar hypoplasia. Nat Commun 5:4287 (2014) PMID:24989451 [PCH1C]
* Burns DT et al. Variants in EXOSC9 Disrupt the RNA Exosome and Result in Cerebellar Atrophy with Spinal Motor Neuronopathy. Am J Hum Genet 102:858-873 (2018) PMID:29727687 [PCH1D]
* Abrams AJ et al. Mutations in SLC25A46, encoding a UGO1-like protein, cause an optic atrophy spectrum disorder. Nat Genet 47:926-32 (2015) PMID:26168012 [PCH1E]
* Somashekar PH et al. Bi-allelic missense variant, p.Ser35Leu in EXOSC1 is associated with pontocerebellar hypoplasia. Clin Genet 99:594-600 (2021) PMID:33463720 [PCH1F]
* Budde BS et al. tRNA splicing endonuclease mutations cause pontocerebellar hypoplasia. Nat Genet 40:1113-8 (2008) PMID:18711368 [PCH2A PCH2B PCH2C PCH4]
* Agamy O et al. Mutations disrupting selenocysteine formation cause progressive cerebello-cerebral atrophy. Am J Hum Genet 87:538-44 (2010) PMID:20920667 [PCH2D]
* Feinstein M et al. VPS53 mutations cause progressive cerebello-cerebral atrophy type 2 (PCCA2). J Med Genet 51:303-8 (2014) PMID:24577744 [PCH2E]
* Breuss MW et al. Autosomal-Recessive Mutations in the tRNA Splicing Endonuclease Subunit TSEN15 Cause Pontocerebellar Hypoplasia and Progressive Microcephaly. Am J Hum Genet 99:228-35 (2016) PMID:27392077 [PCH2F]
* Ahmed MY et al. Loss of PCLO function underlies pontocerebellar hypoplasia type III. Neurology 84:1745-50 (2015) PMID:25832664 [PCH3]
* Namavar Y et al. TSEN54 mutations cause pontocerebellar hypoplasia type 5. Eur J Hum Genet 19:724-6 (2011) PMID:21368912 [PCH5]
* Edvardson S et al. Deleterious mutation in the mitochondrial arginyl-transfer RNA synthetase gene is associated with pontocerebellar hypoplasia. Am J Hum Genet 81:857-62 (2007) PMID:17847012 [PCH6]
* Lardelli RM et al. Biallelic mutations in the 3' exonuclease TOE1 cause pontocerebellar hypoplasia and uncover a role in snRNA processing. Nat Genet 49:457-464 (2017) PMID:28092684 [PCH7]
* Mochida GH et al. CHMP1A encodes an essential regulator of BMI1-INK4A in cerebellar development. Nat Genet 44:1260-4 (2012) PMID:23023333 [PCH8]
* Akizu N et al. AMPD2 regulates GTP synthesis and is mutated in a potentially treatable neurodegenerative brainstem disorder. Cell 154:505-17 (2013) PMID:23911318 [PCH9]
* Karaca E et al. Human CLP1 mutations alter tRNA biogenesis, affecting both peripheral and central nervous system function. Cell 157:636-50 (2014) PMID:24766809 [PCH10]
* Ivanova EL et al. Homozygous Truncating Variants in TBC1D23 Cause Pontocerebellar Hypoplasia and Alter Cortical Development. Am J Hum Genet 101:428-440 (2017) PMID:28823707 [PCH11]
* van Dijk T et al. Biallelic loss of function variants in COASY cause prenatal onset pontocerebellar hypoplasia, microcephaly, and arthrogryposis. Eur J Hum Genet 26:1752-1758 (2018) PMID:30089828 [PCH12]
* Uwineza A et al. VPS51 biallelic variants cause microcephaly with brain malformations: A confirmatory report. Eur J Med Genet 62:103704 (2019) PMID:31207318 [PCH13]
* Chai G et al. Mutations in Spliceosomal Genes PPIL1 and PRP17 Cause Neurodegenerative Pontocerebellar Hypoplasia with Microcephaly. Neuron 109:241-256.e9 (2021) PMID:33220177 [PCH14 PCH15]
* Appelhof B et al. Pontocerebellar hypoplasia due to bi-allelic variants in MINPP1. Eur J Hum Genet 29:411-421 (2021) PMID:33168985 [PCH16]
* Coolen M et al. Recessive PRDM13 mutations cause fatal perinatal brainstem dysfunction with cerebellar hypoplasia and disrupt Purkinje cell differentiation. Am J Hum Genet 109:909-927 (2022) PMID:35390279 [PCH17]
